Defective GALK1 causes GALCT2

Organism: Homo sapiens
Source: Reactome R-HSA-5609976

Cytosolic galactokinase (GALK1) catalyses the first committed step in the Leloir pathway of galactose metabolism. GALK1 catalyses the phosphorylation of D-galactose (Gal) to form D-galactose 1-phosphate (Gal1P). Defects in GALK1 can cause type II galactosemia (GALCT2; MIM:230200), an autosomal recessive deficiency characterised by congenital cataracts during infancy and presenile cataracts in the adult population. Galactitol accumulation in the lens is the cause of these cataracts (Bosch et al. 2002).
Evidence (PubMed): 12705493

Parent pathway: Diseases associated with glycosylation precursor biosynthesis

Steps:

(1) Defective GALK1 does not phosphorylate Gal
Failed reaction: it does not take place, and no products form. Normal inputs: D-galactose + ATP
Compartment: cytosol
Defective catalyst: GALK1 mutants, lacking its normal galactokinase activity (EC 2.7.1.6)
Cytosolic galactokinase (GALK1) catalyses the first step in the Leloir pathway of galactose metabolism. GALK1 catalyses the phosphorylation of D-galactose (Gal) to form D-galactose 1-phosphate (Gal1P). Defects in GALK1 can cause Galactosemia II (GALCT2; MIM:230200), an autosomal recessive deficiency characterised by congenital cataracts during infancy and presenile cataracts in the adult population. Galactitol accumulation in the lens is the cause of these cataracts. Mutations causing GALCT2 include V32M, E80*, P28T, Q382* and R256W (Stambolian et al. 1995, Kalaydjieva et al. 1999, Kolosha et al 2000, Bayarchimeg et al. 2012). There is a wide spectrum of severity and age of onset. However, beyond cataract formation, no long-term complications have been documented (Bosch et al. 2002, Timson & Reece 2003).
Where:
  D-galactose = aldehydo-D-galactose
  GALK1 mutants = any of GALK1 E80*, GALK1 P28T, GALK1 Q382*, GALK1 V32M, GALK1 R256W
Evidence (PubMed): 23430910, 7670469, 10790206, 10521295, 12705493, 12694189

Participating genes (1): GALK1